Target: DOCK8-AS1
Organism: Homo sapiens
Identifier: Q5T8R8
Protein name: Uncharacterized protein DOCK8-AS1

Regulation collected from pathway and interaction resources:
1. FOXP3 (Forkhead box protein P3) regulates transcription of DOCK8-AS1 [HTRIdb; PMID 20554955]